Caption: The DNA sensing pathway in mammals (left) and shrimp (right). The homologs of mammalian genes were found in shrimp, indicating that the signaling pathway is conserved from crustaceans to mammals. In mammals, dsDNA is recognized by DDX41, which induces IFN production [adapted from ref. ()]. In the present study, we showed that dsDNA released from a viral pathogen such as WSSV interacts with the cytosolic DNA sensor PmDDX41 to induce PmSTING, thereby promoting the translocation of PmIRF to the nucleus, resulting in the production of IFNs and antimicrobial peptides that eliminate the viral infection.
Paper: Penaeus monodon Interferon Regulatory Factor (PmIRF) Activates IFNs and Antimicrobial Peptide Expression via a STING-Dependent DNA Sensing Pathway. Suthinee Soponpong, et al. Front Immunol. 2021;12:818267. PMC8784814, F7
Pathway figure: Penaeus monodon Interferon Regulatory Factor (PmIRF) Activates IFNs and Antimicrobial Peptide Expression via a STING-Dependent DNA Sensing Pathway
